Operon: murQ to ybbC operon
Species: Bacillus subtilis 168
Database: SubtiWiki

Genes in order:
1. murQ (BSU_01700): N-acetyl-muramic acid-6P etherase
2. murR (BSU_01690): transcriptional repressor
3. murP (BSU_01680): N-acetyl muramic acid PTS permease, EIIBC component
4. amiE (BSU_01670): N-acetylmuramyl-L-alanine amidase
5. nagZ (BSU_01660): N-acetylglucosaminidase
6. ybbC

Repressed by: murR
